Physiological factors

Organism: Homo sapiens
Source: Reactome R-HSA-5578768; GO: regulation of cardiac conduction (GO:1903779)

Cardiovascular homeostasis can be regulated by natriuretic peptides (Pandey 2014).
PMID: 25202235

Part of: Cardiac conduction

Steps, following the curated links (steps without a link are placed after those that make their inputs):

Reaction 1: Expression of NPPA (ANF)
ANF (NPPA) (DNA) → NPPA(1-151)
Takes place in: extracellular region
Positive regulators: NKX2-5:GATA4:HIPK1,2 [nucleoplasm] | TBX5:WWTR1:PCAF [nucleoplasm]
Transcription of the NPPA (ANF) gene is stimulated by the action of a transcription factor complex that includes WWTR1 (TAZ), TBX5, and the PCAF (KAT2B) histone acetyltransferase (Murakami et al. 2005). Homeobox protein NKX-2.5 (NKX2-5), in cooperation with transcription factor GATA-4 (GATA4) and interacting partners homeodomain-interacting protein kinase 1 and 2 (HIPK1 and 2), acts as a transcriptional activator factor of NPPA in mice (Lee et al. 1998). Defects in NKX2-5 can cause diverse cardiac developmental disorders (Schott et al. 1998, Benson et al. 1999).
Where:
  NKX2-5:GATA4:HIPK1,2 = complex of NKX2-5, GATA4, HIPK1,2
  HIPK1,2 = any of HIPK1, HIPK2
  TBX5:WWTR1:PCAF = complex of TBX5, KAT2B, WWTR1
PMID: 9651244, 9584153, 16332960, 10587520
Follows, from another pathway: WWTR1 (TAZ), TBX5, and PCAF form a complex (in YAP1- and WWTR1 (TAZ)-stimulated gene expression)

Reaction 2: CORIN(802-1042) hydrolyses NPPA to form NPPA(124-151)
NPPA(1-151) → NPPA(56-123) + NPPA(124-151) + NPPA(26-55) + NPPA(1-25)
Takes place in: extracellular region
Catalyst: CORIN(802-1042) [plasma membrane], serine-type endopeptidase activity (EC 3.4.21.-)
Atrial natriuretic factor (NPPA(124-151) aka ANF) is a cardiac hormone essential for the regulation of blood pressure and promoting natriuresis, diuresis and vasodilation. In cardiac myocytes, NPPA is synthesised as an inactive precursor, pro-NPPA, that is converted to the biologically-active form by cleavage. Atrial natriuretic peptide-converting enzyme (CORIN) is the serine-type endopeptidase involved in NPPA processing. It is itself cleaved into 5 chains, with CORIN(802-1042) being the activated protease fragment (Yan et al. 2000, Knappe et al. 2003, Liao et al. 2007).
PMID: 14559895, 10880574, 17660514

Reaction 3: NPPA(124-151) binds NPR1
NPPA(124-151) [extracellular region] + NPR1 dimer [plasma membrane] → NPPA(124-151):NPR1 dimer [plasma membrane]
Natriuretic peptides A (NPPA) is a hormone playing a key role in cardiovascular homeostasis through regulation of natriuresis, diuresis, and vasodilation. It specifically binds the atrial natriuretic peptide receptor 1 (NPR1) and stimulates its guanylate cyclase activity resulting in cGMP production (Koller et al. 1991, Pandey 2014).
Where:
  NPR1 dimer = complex of 2 NPR1
  NPPA(124-151):NPR1 dimer = complex of NPPA(124-151), NPR1 dimer
PMID: 1672777, 25202235

Reaction 4: CES1 hydrolyses sacubitril to sacubitrilat
sacubitril + H2O → sacubitrilat + EtOH
Takes place in: cytosol
Catalyst: CES1 trimer [lipid droplet], carboxylesterase activity (EC 3.1.1.1)
Sacubitril (AHU377), a neprilysin inhibitor, is a component of LCZ696 a combination drug also containing the angiotensin receptor blocker valsartan. LCZ696 is indicated for heart failure and hypertension. To exert its activity, sacubitril requires activation to its active form, sacubitrilat (LBQ657). Liver carboxylesterase 1 (CES1) trimer has been demonstrated to hydrolyse (de-ethylate) sacubitril to sacubitrilat (Shi et al. 2016).
Where:
  sacubitril = sacubitril [Guide to Pharmacology:7857]
  sacubitrilat = sacubitrilat [Guide to Pharmacology:7858]
  EtOH = ethanol
  CES1 trimer = complex of 3 CES1
PMID: 26817948
Leads to: step 5

Reaction 5: MME:Zn2+ binds sacubitrilat
MME:Zn2+ [plasma membrane] + sacubitrilat [cytosol] → MME:Zn2+:sacubitrilat [plasma membrane]
Neprilysin (MME) is responsible for the degradation of atrial and brain natriuretic peptides (NPPA and NPPB respectively), two blood pressure–lowering peptides that work by reducing blood volume (Richards et al. 1990). Sacubitril is an antihypertensive drug used in combination with valsartan for the treatment of hypertension and heart failure (Gu et al. 2010, Kobalava et al. 2016, Kanodia et al. 2020). Sacubitril is a prodrug that is activated to sacubitrilat (LBQ657) by de-ethylation via esterases (Shi et al. 2016). Sacubitrilat inhibits MME, leading to a lowering of hypertension (Zheng et al. 2021). Angiotensin receptor blockade (via valsartan) and neprilysin inhibition (via sacubitril) together may offer superior benefits for the treatment of hypertension and heart failure than ACE inhibitor monotherapy (McMurray et al. 2014).
Where:
  MME:Zn2+ = complex of MME, Zn2+
  MME:Zn2+:sacubitrilat = complex of MME:Zn2+, sacubitrilat
PMID: 32506827, 19934029, 26817948, 2144260, 25176015, 26990595, 33824765

Reaction 6: NPR2 binds NPPC
NPPC [extracellular region] + NPR2 [plasma membrane] → NPR2:NPPC [plasma membrane]
Atrial natriuretic peptide receptor 2 (NPR2) binds the C-type natriuretic peptide (NPPC, CNP) hormone. Natriuretic peptide hormones can stimulate natriuretic, diuretic, and vasorelaxant activity through the activation of guanylyl cyclases (Koller et al. 1991, Bartels et al. 2004).
Where:
  NPR2:NPPC = complex of NPPC, NPR2
PMID: 1672777, 15146390

Members (14): CES1, CORIN, GATA4, HIPK1, HIPK2, KAT2B, MME, NKX2-5, NPPA, NPPC, NPR1, NPR2, TBX5, WWTR1